MNXR161731: Phospholipid: diacylglycerol acyltransferase (14:0/16:1(9Z)/16:1(9Z))

Reaction: 1,2-Diacyl-sn-glycerol(14:0/16:1(9Z)) (MNXM1091499) + Phosphatidylcholine(18:2(9Z,12Z)/16:1(9Z)) (MNXM1093780) = 1-18:2(9Z,12Z)-2-lysophosphatidylcholine (MNXM1091653) + Triacylglycerol (14:0/16:1(9Z)/16:1(9Z)) (MNXM1094160)
Not balanced or not checked.
Compounds:
- 1,2-Diacyl-sn-glycerol(14:0/16:1(9Z)) (MNXM1091499; biggM:12dgr1401619Z)
- Phosphatidylcholine(18:2(9Z,12Z)/16:1(9Z)) (MNXM1093780; biggM:pc182n61619Z)
- 1-18:2(9Z,12Z)-2-lysophosphatidylcholine (MNXM1091653; biggM:1agpc182)
- Triacylglycerol (14:0/16:1(9Z)/16:1(9Z)) (MNXM1094160; biggM:tag1401619Z1619Z)

The same reaction in each source database:
- BiGG PLDAGAT_MYRS_HDE_HDE_PC_8_c (Phospholipid: diacylglycerol acyltransferase (14:0/16:1(9Z)/16:1(9Z))): 1-18:2(9Z,12Z)-2-lysophosphatidylcholine + Triacylglycerol (14:0/16:1(9Z)/16:1(9Z)) = 1,2-Diacyl-sn-glycerol(14:0/16:1(9Z)) + Phosphatidylcholine(18:2(9Z,12Z)/16:1(9Z))
